MNXR167291: reaction in the MetaNetX namespace

Reaction: L-alanine (MNXM1105732) + NH4(+) (MNXM729302) = L-alaninamide (MNXM59268) + H2O (WATER)
Mass and charge balanced.
Compounds:
- L-alanine (MNXM1105732; chebi:57972), C3H7NO2, charge 0, SMILES C[C@H]([NH3+])C(=O)[O-]
- NH4(+) (MNXM729302; chebi:28938), H4N, charge 1, SMILES [H][N+]([H])([H])[H]
- L-alaninamide (MNXM59268; chebi:74169), C3H9N2O, charge 1, SMILES C[C@H]([NH3+])C(N)=O
- H2O (WATER; mnx:WATER), H2O, charge 0, SMILES [H]O[H]

The same reaction in each source database:
- Rhea 37231: L-alaninamide + H2O = L-alanine + NH4(+)
